Flutolanil: biotransformation pathway (enviPath, Eawag-Soil (single-step))

Flutolanil was found to be stable in soil and the disappearance was mainly caused by conversion into binding compounds. Because only minor amounts of degradation products were detected in soil metabolism studies it is difficult to propose the degradation pathway of flutolanil in soil. Following reactions are, however, proposed to be involved in the breakdown of flutolanil in soils: - hydrolysis of ether bond to phenol at 3’-position (M-4 production from flutolanil, M-5 from M-2), - hydroxylation to form phenol at 4’-position (M-2 from flutolanil, M-5 from M-4, M-7 from M-6), - methylation of phenol at 3’-position (M-6 from M-4, M-7 from M-5), - oxidation of terminal methyl moiety of isopropyl part (M-3 and M-11 from flutolanil).

Transformation steps:
1. CC(C)OC1=CC(=CC=C1)NC(=O)C2=C(C=CC=C2)C(F)(F)F => CC(C)OC1=CC(=CC=C1O)NC(=O)C2=C(C=CC=C2)C(F)(F)F
2. CC(C)OC1=CC(=CC=C1)NC(=O)C2=C(C=CC=C2)C(F)(F)F => C1=CC(=C(C=C1)C(F)(F)F)C(=O)NC2=CC=CC(=C2)O
3. CC(C)OC1=CC(=CC=C1)NC(=O)C2=C(C=CC=C2)C(F)(F)F => CC(CO)OC1=CC(=CC=C1)NC(=O)C2=C(C=CC=C2)C(F)(F)F
4. CC(C)OC1=CC(=CC=C1O)NC(=O)C2=C(C=CC=C2)C(F)(F)F => C1=CC(=C(C=C1)C(F)(F)F)C(=O)NC2=CC=C(C(=C2)O)O
5. C1=CC(=C(C=C1)C(F)(F)F)C(=O)NC2=CC=CC(=C2)O => C1=CC(=C(C=C1)C(F)(F)F)C(=O)NC2=CC=C(C(=C2)O)O
6. C1=CC(=C(C=C1)C(F)(F)F)C(=O)NC2=CC=CC(=C2)O => COC1=CC(=CC=C1)NC(=O)C2=C(C=CC=C2)C(F)(F)F
7. CC(CO)OC1=CC(=CC=C1)NC(=O)C2=C(C=CC=C2)C(F)(F)F => CC(C(=O)O)OC1=CC(=CC=C1)NC(=O)C2=C(C=CC=C2)C(F)(F)F
8. C1=CC(=C(C=C1)C(F)(F)F)C(=O)NC2=CC=C(C(=C2)O)O => COC1=CC(=CC=C1O)NC(=O)C2=C(C=CC=C2)C(F)(F)F
9. COC1=CC(=CC=C1)NC(=O)C2=C(C=CC=C2)C(F)(F)F => COC1=CC(=CC=C1O)NC(=O)C2=C(C=CC=C2)C(F)(F)F